A compound

[Properties]
  Formula: C11H20N3O5R

[Reactions]
  LysW-gamma-L-alpha-aminoadipate 6-semialdehyde + L-Glutamate <=> this compound + 2-Oxoglutarate (R09778, EC 2.6.1.118)
  this compound + H2O <=> L-Lysine + alpha-Aminoadipate carrier protein LysW (R09779, EC 3.5.1.130)

[Pathways]
  Lysine biosynthesis (map00300)
  Metabolic pathways (map01100)
  2-Oxocarboxylic acid metabolism (map01210)
  Biosynthesis of amino acids (map01230)

[Modules]
  Lysine biosynthesis, mediated by LysW, 2-aminoadipate => lysine (M00031)

This compound is LysW-gamma-L-lysine.
KEGG compound C19889

[Cross-references]
  PubChem: 135626355
